MNXR201061: ADP-dependent medium-chain-acyl-CoA hydrolase

Reaction: a medium-chain fatty acid + CoA = a medium-chain fatty acyl-CoA + H2O
Not balanced or not checked.
Compounds:
- a medium-chain fatty acid (MNXM61283; chebi:59558), CO2*, charge -1, SMILES [*]C(=O)[O-]
- CoA (MNXM727276; chebi:57287), C21H32N7O16P3S, charge -4, SMILES CC(C)(COP(=O)([O-])OP(=O)([O-])OC[C@H]1O[C@@H](N2C=NC3=C2N=CN=C3N)[C@H](O)[C@@H]1OP(=O)([O-])[O-])[C@@H](O)C(=O)NCCC(=O)NCCS
- a medium-chain fatty acyl-CoA (MNXM61284; chebi:90546), C22H31N7O17P3S*, charge -4, SMILES [*]C(=O)SCCNC(=O)CCNC(=O)[C@H](O)C(C)(C)COP(=O)([O-])OP(=O)([O-])OC[C@H]1O[C@@H](N2C=NC3=C2N=CN=C3N)[C@H](O)[C@@H]1OP(=O)([O-])[O-]
- H2O (WATER; mnx:WATER), H2O, charge 0, SMILES [H]O[H]
EC numbers: 3.1.2.19 (ADP-dependent medium-chain-acyl-CoA hydrolase)

The same reaction in each source database:
- Rhea 68184: a medium-chain fatty acyl-CoA + H2O = a medium-chain fatty acid + CoA + H(+)
